Ribulose (cpd03025) in ModelSEED biochemistry

formula C5H10O5, charge 0, mass 150.0; SMILES O=C(C(O)CO)C(O)CO; InChIKey WXYXERHRDKEISL-UHFFFAOYSA-N

KEGG C05052; MetaCyc Ribulose, Xylulose

Consumed in:
- ATP + Ribulose <=> ADP + H+ + L-ribulose-5-phosphate (rxn33868, EC 2.7.1.47)
- ATP + Ribulose <=> ADP + H+ + Ribulose-phosphates (rxn58939)